Possible Homo sapiens genes, matched automatically to the figure's text: CAMKK2, ACACA, FASN, SLC2A4, PFKFB3, SCD, PFKP

Caption: Changes in the expression of genes related to the AMPK signaling pathway
Paper: Mechanisms of Adipose Tissue Metabolism in Naturally Grazing Sheep at Different Growth Stages: Insights from mRNA and miRNA Profiles. Xige He, et al. Int J Mol Sci. 2025 Apr;26(7). PMC11989906, F4
Pathway figure: Adipose Tissue Metabolism in Naturally Grazing Sheep at Different Growth Stages: Insights from mRNA and miRNA Profiles
